Pyranose
KEGG compound C15592

Reactions:
  Pyranose + Acceptor <=> 2-Dehydropyranose + Reduced acceptor (R07347, EC 1.1.99.29)

Comment:
  Generic compound in reaction hierarchy

Cross-references:
  PubChem: 17396584
  ChEBI: 79986
